Pathway: AMP biosynthesis via salvage pathway
Organism: Streptococcus pyogenes serotype M6 (strain ATCC BAA-946 / MGAS10394)

Class: Purine metabolism

Sub-pathway: AMP from ADP
Step 1 of 1: Adenylate kinase, gene adk (M6_Spy0114), UniProt Q5XEB4, EC 2.7.4.3
  AMP + ATP = 2 ADP [RHEA:12973]
  Location: Cytoplasm
  Evidence for the pathway: by sequence model

Sub-pathway: AMP from adenine
Step 1 of 1: Adenine phosphoribosyltransferase, gene apt (M6_Spy0754), UniProt Q5XCH4, EC 2.4.2.7
  AMP + diphosphate = 5-phospho-alpha-D-ribose 1-diphosphate + adenine [RHEA:16609]
  Location: Cytoplasm
  Evidence for the pathway: by sequence model
